CCDC158 (Homo sapiens): relations recorded in Comparative Toxicogenomics Database
This database curates links between chemicals and genes. Its gene-to-gene pairs are inferred by rule, often only because both genes are linked to the same chemical, so the cited papers may not show a direct effect.

CCDC158 has its expression controlled by NOG [PMID 27188386].
CCDC158 has its state changed by ADIPOQ [PMID 19081562, 27156127]; AKR1C3 [PMID 19010312, 20036328, 27156127]; BMP15 [PMID 22366471, 27156127]; BMP2 [PMID 23313114, 27156127]; CGA [PMID 19501113, 20378682, 22451503, 27156127]; CGB3 [PMID 8263139, 18191855, 19368227, 20130263, 22429990, 22461451 and 2 more]; CGB5 [PMID 8263139, 18191855, 19368227, 20130263, 22429990, 22461451 and 2 more]; CGB8 [PMID 8263139, 18191855, 19368227, 20130263, 22429990, 22461451 and 2 more]; COMT [PMID 15288375, 27156127]; CYP19A1 [PMID 9435150, 16024248, 16030167, 16054388, 16569475, 21259292 and 4 more]; CYP1A1 [PMID 27156127, 31374317]; CYP2C19 [PMID 9714305, 27156127]; ESR1 [PMID 16061840, 27156127]; ESRRA [PMID 20351196, 27156127]; FGF8 [PMID 27156127]; FGF9 [PMID 22798350, 27156127]; FSHB [PMID 8263139, 17028438, 18535249, 19081562, 19501113, 22067323 and 12 more]; GDF9 [PMID 22366471, 27156127]; HSD17B1 [PMID 16054388, 18855374, 27156127]; HSD17B12 [PMID 16166196, 17280614, 17641292, 27156127]; HSD17B2 [PMID 16054388, 27156127]; HSD17B4 [PMID 16054388, 27156127]; HSD17B7 [PMID 16054388, 27156127]; IGF1 [PMID 17656051, 19081562, 21239528, 21315524, 22798350, 23152920 and 2 more]; IGF2 [PMID 24055520, 27156127].
CCDC158 has its state changed by LHB [PMID 8263139, 19394185, 23433069, 27156127]; NAMPT [PMID 23315983, 27156127]; PRL [PMID 2943108, 12650681, 27156127]; SULT1E1 [PMID 27156127]; TGFB1 [PMID 18635743, 27156127]; TNF [PMID 16030167, 27156127].
CCDC158 is affected by 17beta-estradiol [PMID 27156127]; Arsenic [PMID 25304211]; aflatoxin B1 [PMID 27153756]; benzo[e]pyrene [PMID 30157460]; bisphenol A [PMID 31601247]; dorsomorphin [PMID 27188386]; ivermectin [PMID 32959892]; methapyrilene [PMID 30157460]; methotrexate [PMID 24449571]; methylmercury chloride [PMID 28001369]; perfluorooctane-1-sulfonic acid [PMID 27153767]; phenylmercury acetate [PMID 27188386].
CCDC158 is in a complex with ESR1.